igfbp1b (ZFIN:ZDB-GENE-081210-3)
GO-CAM causal activity model. Organism: Danio rerio.

Annotated activities:
- igfbp1b has insulin-like growth factor I binding [direct assay: PMID 18769480]
- igfbp1b has insulin-like growth factor II binding [direct assay: PMID 18769480]